UBE2I: innate immunity interactions
Curated in InnateDB. Organism: Homo sapiens.

CEBPE interacts with UBE2I (physical association). two hybrid, PMID 15588942
Complex of 5 interactors (sumoylation; SUMO1 as enzyme, STAT1 as enzyme target, SAE1 as enzyme, UBA2 as enzyme, UBE2I as enzyme). sumoylation reaction, PMID 12764129
Complex of 6 interactors (physical interaction; SUMO1 as enzyme, AR as enzyme target, SAE1 as enzyme, UBA2 as enzyme, UBE2I as enzyme, PIAS1 as enzyme). sumoylation reaction, PMID 12764129
Complex of 6 interactors (physical interaction; SUMO1 as enzyme, AR as enzyme target, SAE1 as enzyme, UBA2 as enzyme, UBE2I as enzyme, PIAS2 as enzyme). sumoylation reaction, PMID 12764129
Complex of 6 interactors (sumoylation; SUMO1 as enzyme, STAT1 as enzyme target, SAE1 as enzyme, UBA2 as enzyme, UBE2I as enzyme, PIAS2 as enzyme). sumoylation reaction, PMID 12764129
SMAD4 interacts with UBE2I (physical association). two hybrid, PMID 15231748; coimmunoprecipitation, epithelial cell, embryonic kidney cell line, PMID 21988832; affinity chromatography technology, PMID 21988832
TRIM23 interacts with UBE2I (physical association). two hybrid, PMID 25416956
UBE2I interacts with GFI1 (physical association). two hybrid, PMID 19506020